1-18:3-2-16:0-digalactosyldiacylglycerol (cpd25071) in ModelSEED biochemistry

formula C49H86O15, charge 0, mass 914.0; SMILES CC/C=C\C/C=C\C/C=C\CCCCCCCC(=O)OC[C@H](CO[C@@H]1O[C@H](CO[C@@H]2O[C@H](CO)[C@H](O)[C@H](O)[C@H]2O)[C@H](O)[C@H](O)[C@H]1O)OC(=O)CCCCCCCCCCCCCCC; InChIKey IJEZFJFCQWYKEM-HZDSJJKASA-N

Synonyms: 18:3-16:0-DGDG

MetaCyc CPD-8162

Formed in:
- UDP-galactose + 1-(9Z,12Z,15Z-octadecatrienoyl)-2-hexadecanoyl-3-O-beta-D-galactosyl-sn-glycerol <=> UDP + H+ + 1-18:3-2-16:0-digalactosyldiacylglycerol (rxn22692, EC 2.4.1.241)
- 1-18:2-2-16:0-digalactosyldiacylglycerol <=> 2 H+ + 1-18:3-2-16:0-digalactosyldiacylglycerol (rxn24861, EC 1.14.99.-)
- 1-18:3-2-16:0-digalactosyldiacylglycerol [inside] <=> 1-18:3-2-16:0-digalactosyldiacylglycerol [outside] (rxn32274)
- 1-(9Z,12Z,15Z-octadecatrienoyl)-2-hexadecanoyl-3-O-beta-D-galactosyl-sn-glycerol + UDP-D-galactopyranose <=> UDP + H+ + 1-18:3-2-16:0-digalactosyldiacylglycerol (rxn37717, EC 2.4.1.241)
- UDP-galactose + 1-(9Z-octadecenoyl)-2-hexadecanoyl-3-O-beta-D-galactosyl-sn-glycerol <=> UDP + 5 H+ + 1-18:3-2-16:0-digalactosyldiacylglycerol (rxn38913, EC 2.4.1.241)
- UDP-galactose + 1-(9Z-octadecenoyl)-2-(7Z-hexadecenoyl)-3-O-beta-D-galactosyl-sn-glycerol, <=> UDP + 3 H+ + 1-18:3-2-16:0-digalactosyldiacylglycerol (rxn38918, EC 2.4.1.241)
- UDP-galactose + H+ + 1-(9Z,12Z-octadecadienoyl)-2-(7Z,10Z-hexadecadienoyl)-3-O-beta-D-galactosyl-sn-glycerol <=> UDP + 1-18:3-2-16:0-digalactosyldiacylglycerol (rxn38923, EC 2.4.1.241)
- UDP-galactose + 1-(9Z,12Z-octadecadienoyl)-2-hexadecanoyl-3-O-beta-D-galactosyl-sn-glycerol <=> UDP + 3 H+ + 1-18:3-2-16:0-digalactosyldiacylglycerol (rxn38932, EC 2.4.1.241)
- UDP-galactose + 1-(9Z,12Z-octadecadienoyl)-2-(7Z-hexadecenoyl)-3-O-beta-D-galactosyl-sn-glycerol <=> UDP + H+ + 1-18:3-2-16:0-digalactosyldiacylglycerol (rxn38941, EC 2.4.1.241)
- UDP-galactose + H+ + 1-(9Z,12Z,15Z-octadecatrienoyl)-2-(7Z-hexadecenoyl)-3-O-beta-D-galactosyl-sn-glycerol <=> UDP + 1-18:3-2-16:0-digalactosyldiacylglycerol (rxn38946, EC 2.4.1.241)
- UDP-galactose + 1-(9Z-octadecenoyl)-2-(7Z,10Z-hexadecadienoyl)-3-O-beta-D-galactosyl-sn-glycerol <=> UDP + H+ + 1-18:3-2-16:0-digalactosyldiacylglycerol (rxn38951, EC 2.4.1.241)
- UDP-galactose + 3 H+ + 1-(9Z,12Z,15Z-octadecatrienoyl)-2-(7Z,10Z-hexadecadienoyl)-3-O-beta-D-galactosyl-sn-glycerol <=> UDP + 1-18:3-2-16:0-digalactosyldiacylglycerol (rxn38956, EC 2.4.1.241)
- UDP-galactose + H+ + 1-(9Z-octadecenoyl)-2-(7Z,10Z,13Z-hexadecatrienoyl)-3-O-beta-D-galactosyl-sn-glycerol <=> UDP + 1-18:3-2-16:0-digalactosyldiacylglycerol (rxn38961, EC 2.4.1.241)
- UDP-galactose + 3 H+ + 1-(9Z,12Z-octadecadienoyl)-2-(7Z,10Z,13Z-hexadecatrienoyl)-3-O-beta-D-galactosyl-sn-glycerol <=> UDP + 1-18:3-2-16:0-digalactosyldiacylglycerol (rxn38966, EC 2.4.1.241)
- O2 + 1-18:2-2-16:0-digalactosyldiacylglycerol + Donor-H2 <=> 2 H2O + Acceptor + 1-18:3-2-16:0-digalactosyldiacylglycerol (rxn46136)
Consumed in:
- UDP + 1-18:3-2-16:0-digalactosyldiacylglycerol => UDP-galactose + 5 H+ + 1-(9Z,12Z,15Z-octadecatrienoyl)-2-(7Z,10Z,13Z-hexadecatrienoyl)-3-O-beta-D-galactosyl-sn-glycerol (rxn38928, EC 2.4.1.241)